Aldehydes (cpd22319) in ModelSEED biochemistry

formula CHOR, charge 0; SMILES *C=O

MetaCyc Aldehydes

Formed in:
- H2O + 1-Alkenylglycerophosphocholine <=> Glycerophosphocholine + Aldehydes (rxn18022, EC 3.3.2.2)
- H2O + 1-Alkenylglycerophosphoethanolamines <=> Glycerophosphoethanolamine + Aldehydes (rxn18023, EC 3.3.2.5)
- NAD + Primary-Alcohols <=> NADH + H+ + Aldehydes (rxn19086, EC 1.1.1.1)
- Alcohols + NAD-P-OR-NOP <=> H+ + Aldehydes + NADH-P-OR-NOP (rxn19088, EC 1.1.1.71)
- NADP + Alcohols <=> NADPH + H+ + Aldehydes (rxn19096, EC 1.1.1.2)
- O2 + Primary-Alcohols <=> H2O2 + Aldehydes (rxn19098, EC 1.1.3.13)
- Acceptor + Primary-Alcohols <=> Aldehydes + Donor-H2 (rxn19131, EC 1.1.99.20)
- H2O + Aliphatic-Amines + Cytochromes-C550-Ox <=> NH3 + 2 H+ + Aldehydes + Cytochromes-C550-Red (rxn19151, EC 1.4.2.-)
- H2O + O2 + Aliphatic-Amines <=> NH3 + H2O2 + Aldehydes (rxn19154, EC 1.4.3.21)
- H+ + 2-Oxo-carboxylates <=> CO2 + Aldehydes (rxn20652, EC 4.1.1.1)
- 2 Cytochromes-CL-Ox + Primary-Alcohols <=> 2 H+ + Aldehydes + 2 Cytochromes-CL-Red (rxn21641, EC 1.1.2.7)
- 2 Cytochromes-C550-Ox + Primary-Alcohols <=> 2 H+ + Aldehydes + 2 Cytochromes-C550-Red (rxn21643, EC 1.1.2.8)
- Oxidized-Azurins + Primary-Alcohols <=> 2 H+ + Aldehydes + Reduced-Azurins (rxn21646, EC 1.1.9.1)
- Sphingoid-1-phosphates <=> Phosphoethanolamine + Aldehydes (rxn21745)
- H2O + Alkylamines + 2 Cytochromes-C550-Ox <=> NH3 + 2 H+ + Aldehydes + 2 Cytochromes-C550-Red (rxn22909, EC 1.4.2.-)
- H2O + O2 + Primary-Amines <=> NH3 + H2O2 + Aldehydes (rxn25689, EC 1.4.3.21)
- H2O + O2 + Monoamines <=> H2O2 + Aldehydes + Primary-Amines (rxn25691, EC 1.4.3.4)
- O2 + FMNH2 + Alkanesulfonates <=> H2O + FMN + Sulfite + Aldehydes (rxn26030, EC 1.14.14.5)
- 2-Oxo-Acids <=> CO2 + Aldehydes (rxn28117, EC 4.1.1.1)
- 2 Oxidized-Azurins + Primary-Alcohols <=> 2 H+ + Aldehydes + 2 Reduced-Azurins (rxn43205, EC 1.1.9.1)
- O2 + 2-Oxoglutarate + Primary-Alkyl-Sulfate-Esters <=> CO2 + Succinate + Sulfate + H+ + Aldehydes (rxn46951, EC 1.14.11.M6)
- H2O + Aliphatic-Amines + 2 Cytochromes-C550-Ox <=> NH3 + 2 H+ + Aldehydes + 2 Cytochromes-C550-Red (rxn57525)
- Aldehydes [inside] <=> Aldehydes [outside] (rxn58455)
- H2O + O2 + an N-(1-deoxy-D-fructos-1-yl)amine <=> H2O2 + H+ + Aldehydes + (1-deoxy-D-fructos-1-yl)amine (rxn58701)
- H2O + an oxidized N-(1-deoxy-D-fructos-1-yl)amine <=> H+ + Aldehydes + (1-deoxy-D-fructos-1-yl)amine (rxn60429)
Consumed in:
- H2O + Aldehydes + 2 Oxidized-ferredoxins <=> 2 H+ + Carboxylates + 2 Reduced-ferredoxins (rxn17209, EC 1.2.7.5)
- H2O + Acceptor + Aldehydes <=> H+ + Carboxylates + Donor-H2 (rxn17214, EC 1.2.99.3, 1.2.99.6)
- H2O + Aldehydes + NAD-P-OR-NOP <=> H+ + Carboxylates + NADH-P-OR-NOP (rxn19110, EC 1.2.1.5)
- H2O + NADP + Aldehydes <=> NADPH + H+ + Carboxylates (rxn19116, EC 1.2.1.4)
- H2O + O2 + Aldehydes <=> H2O2 + Carboxylates (rxn19117, EC 1.2.3.1)
- H2O + NAD + Aldehydes <=> NADH + H+ + Carboxylates (rxn19121, EC 1.2.1.3)
- O2 + FMNH2 + Aldehydes <=> H2O + FMN + hn + Carboxylates (rxn19132, EC 1.14.14.3)
- Phytosphingosine + Aldehydes <=> 3 H+ + Phytoceramides (rxn26739)
- H2O + Aldehydes + ETR-Quinones <=> Carboxylates + ETR-Quinols (rxn42876, EC 1.2.5.2)
- H2O + FAD + Aldehydes <=> FADH2 + Carboxylates (rxn44740, EC 1.2.99.7)